propylparaben
Danio rerio, Comparative Toxicogenomics Database, MeSH C006068

Propylparaben results in decreased expression of mRNA:
- a1cf, a2m2e, abca1b, abcc2, abcc9, ablim1b, abtb2a, acot17, acot18, acp5a, adamts10, afp4, agt, agxtb, akap7, akr1a1a, aldh8a1, aldob, ambp, angptl2a, angptl2b, angptl3, angptl5, apoa1b, apoa2, apoa4b.1, apoa4a, apoa4b.2, apoa4b.3, apoba, apobb.1, apoc1, apoc2, apoea, apom, aqp11, aqp12, arl3l1, arr3a, atic, bach2b, bfb, bhlhe23, c3a.1, c3a.2, c3a.6, c3b.2, c3a.3, c5, c8a, c8b, c8g, c9, ca4a, casq1a, cbln11, ccl25b, ccl34b.1, cebpz, cetp, cfb, cfh, cfhl1, cfhl2, cfhl4, cfhl5, cgnl1, cideb, cki, ckmt1, cldn7a, clptm1l, cnnm2b, col10a1a, col11a2, col8a1a, col8a2, col9a1a, comtd1a, cp, cry2, crybgx, crygm7, csrp2, ctsla, cyp2aa1, cyp2aa2, cyp2aa3, cyp2aa4, cyp2aa7, cyp2aa8, cyp2aa9, cyp2p9, cyp2x6, cyp2x7, cyp4v2a, dao.1, dao.2, dao.3, ddit4, dgat2, dhcr24, dmgdh, dpydb, ecrg4a, edem1, eef2l2, elavl4, elovl4b, emilin3a, enam, enpep, epas1a, epb41l3b, epd, epdl2, erlin2, etnppl, f10, f2, f5, f7, f9b, faah2b, fabp10a, fabp1b.1, fabp2, fbp1b, fdps, fetub, fga, fgb, fgfbp1a, fgfbp2b, fgg, fibina, fkbp5, foxc1b, frzb, g6pc1a.1, gata6, gnb3a, gngt1, gngt2b, gnmt, gnpda2, grhprb, gys2, habp2, hamp (PMID 29458080)
- hao1, hao2, hapln1b, hbl4, hdc, hey1, hmox1a, hnf4a, hoga1, hp, hspa9, igf2b, igfn1.1, igfn1.3, ihha, itih2, itih3a.1, itsn2a, ivns1abpa, kifc3, kng1, krt15, krt5, leg1.1, lgals2b, lgsn, lias, lipf, lmo1, lratb.2, lrrc58b, masp2, mat1a, matn1, matn3a, mb, mbpa, mbpb, mfsd8, mia, mical3b, miox, mkxa, msrb2, mst1, mthfd1a, mthfd1l, mttp, nefmb, neurod6a, neurod6b, nfixb, nmrk2, npc2.1, nrgna, nt5c2l1, nt5c3a, opn1lw2, otomp, oxct1b, paics, pbld2, pck2, pcxb, pla2g12b, pla2g15, plaat1, plaub, plekhf2, plg, plod3, ponzr3, ponzr4, postna, ppp1r14c, ppp1r1b, ppp1r21, prg4b, prmt3, proca, prss1, ptgdsa, pvalb9, pygl, rab42a, rbp2a, rbp4, rbp4l, rcvrn2, rdh5, rgrb, rgs4, rgs5a, rgs7bpa, rida, rnasel3, rom1b, rorab, rpe65a, rps6kb1a, rs1a, s100a10a, sagb, samsn1a, sardh, sdr42e2, selenop, selenop2, serpina1, serpina1l, serpinc1, serpind1, serpinf2b, serping1, sfxn2, shmt2, sid4, sidt2, slc12a10.2, slc13a2, slc13a4, slc16a12b, slc1a3b, slc1a4, slc22a31, slc22a6l, slc23a3, slc27a2a, slc2a2, slc3a2a, slc43a2a, slc43a2b, slc47a1, slc7a10a, slc7a7, slc7a8a, slco1d1, sord, spam1, spon2b, spry1, stbd1, stm, stra6, sult2st1, sult2st2, sult3st3, sult3st4, tcap, tcf7l2 (PMID 29458080)
- tcirg1b, tcn2, tfa, tfdp2, tfr1b, tktb, tm4sf4, tmed5, tmem123, tmem244, tmem82, tnmd, tnxba, trim36, tspan13a, tspan34b, tulp1a, twist1a, ucp1, ugt1b2, ugt1b4, uox, urad, uraha, vil1, vtna, vtnb, wasf2, wdr55 (PMID 29458080)

Propylparaben results in increased expression of mRNA:
- acer1, col28a2a, crygmxl1, crygs1, ctsba, ctslb, ctsll, cyp1a, dhdh.1, dlb, evx1, fosab, gadd45ba, he1.1, he1.2, he1.3, nansb, nfkbiaa, plp1a, rdh10b, tecra, ttn.1, ttn.2, vtg1, vtg4, vtg5, vtg6, znf644b (PMID 29458080)

Propylparaben results in decreased activity of protein:
- ache, cat, gpx1a, sod1 (PMID 35470536)

Interactions in context:
- propylparaben inhibits the reaction [[6-fluorotestosterone co-treated with Norgestrel] binds to and results in increased activity of AR protein] (PMID 33049310)
- propylparaben binds to and results in increased activity of ESR1 protein (PMID 33049310)
- propylparaben binds to and results in increased activity of ESR2A protein (PMID 33049310)
- propylparaben binds to and results in increased activity of ESR2B protein (PMID 33049310)

Effects on cell and tissue processes:
- propylparaben affects hatching behavior, in Embryo, Nonmammalian (PMID 35470536)
- propylparaben results in increased membrane lipid catabolic process, in Head (PMID 35470536)
- propylparaben results in increased negative regulation of heart rate, in Heart (PMID 35470536)
- propylparaben results in increased positive regulation of apoptotic process, in Head (PMID 35470536)
- propylparaben results in increased positive regulation of reactive oxygen species biosynthetic process, in Head (PMID 35470536)
